Organism: Pseudomonas aeruginosa PAO1
Location: Cytoplasmic
General function: regulation of transcription, DNA-templated
Specific function: sequence-specific DNA binding transcription factor activity

## Gene Ontology
Function: sequence-specific DNA binding transcription factor activity
Process: regulation of transcription, DNA-templated

Protein: probable transcriptional regulator (PA2838)